RAB40A (RAB40A, member RAS oncogene family)
Signalling relations curated in SPIKE. Organism: Homo sapiens.

- Member of: Rab GTPases (family)